OptFlux repository model iMA871: Removal of ACPs
Organism: an organism that the file does not name
21 reactions.

- H2O_H2O + Butanoyl-[acp] → Acyl-carrier protein_HSR + Butanoate in the cytoplasm. Acyl-ACP-hydrolase (EC 3.1.2.14), no gene assigned.
- H2O_H2O + Hexanoyl-[acp]_C6H11OSR → Acyl-carrier protein_HSR + Hexanoate_C6H12O2 in the cytoplasm. Acyl-ACP-hydrolase (EC 3.1.2.14), no gene assigned.
- H2O_H2O + Heptadecenoyl-[acp]_C17H31OSR → Acyl-carrier protein_HSR + Heptadecenoate_C17H31O2 in the cytoplasm. Acyl-ACP-hydrolase (EC 3.1.2.14), no gene assigned.
- H2O_H2O + Octadecanoyl-[acp] → Acyl-carrier protein_HSR + Octadecanoate in the cytoplasm. Acyl-ACP-hydrolase (EC 3.1.2.14), no gene assigned.
- H2O_H2O + Octadecenoyl-[acp]_C18H33OSR → Acyl-carrier protein_HSR + Octadecenoate_C18H33O2 in the cytoplasm. Acyl-ACP-hydrolase (EC 3.1.2.14), no gene assigned.
- H2O_H2O + Octadecadienoyl-[acp]_C18H31OSR → Acyl-carrier protein_HSR + Octadecadienoate_C18H31O2 in the cytoplasm. Acyl-ACP-hydrolase (EC 3.1.2.14), no gene assigned.
- H2O_H2O + Octadecatrienoyl-[acp]_C18H29OSR → Acyl-carrier protein_HSR + Octadecatrienoate_C18H29O2 in the cytoplasm. Acyl-ACP-hydrolase (EC 3.1.2.14), no gene assigned.
- H2O_H2O + Nonadecanoyl-[acp]_C19H37OSR → Acyl-carrier protein_HSR + Nonadecanoate_C19H37O2 in the cytoplasm. Acyl-ACP-hydrolase (EC 3.1.2.14), no gene assigned.
- H2O_H2O + Nonadecenoyl-[acp]_C19H35OSR → Nonadecenoate_C19H35O2 + Acyl-carrier protein_HSR in the cytoplasm. Acyl-ACP-hydrolase (EC 3.1.2.14), no gene assigned.
- H2O_H2O + Eicosanoyl-[acp] → Eicosanoate + Acyl-carrier protein_HSR in the cytoplasm. Acyl-ACP-hydrolase (EC 3.1.2.14), no gene assigned.
- H2O_H2O + Nonadecadienoyl-[acp]_C19H33OSR → Nonadecadienoate_C19H33O2 + Acyl-carrier protein_HSR in the cytoplasm. Acyl-ACP-hydrolase (EC 3.1.2.14), no gene assigned.
- H2O_H2O + Octanoyl-[acp]_C8H15OSR → Octanoate_C8H16O2 + Acyl-carrier protein_HSR in the cytoplasm. Acyl-ACP-hydrolase (EC 3.1.2.14), no gene assigned.
- H2O_H2O + Decanoyl-[acp]_C10H19OSR → Decanoate_C10H20O2 + Acyl-carrier protein_HSR in the cytoplasm. Acyl-ACP-hydrolase (EC 3.1.2.14), no gene assigned.
- H2O_H2O + Tetradecenoyl-[acp]_C14H25OSR → Acyl-carrier protein_HSR + Tetradecenoate_C14H25O2 in the cytoplasm. Acyl-ACP-hydrolase (EC 3.1.2.14), no gene assigned.
- H2O_H2O + Pentadecanoyl-[acp]_C15H29OSR → Acyl-carrier protein_HSR + Pentadecanoate_C15H29O2 in the cytoplasm. Acyl-ACP-hydrolase (EC 3.1.2.14), no gene assigned.
- H2O_H2O + Dodecanoyl-[acp] → Acyl-carrier protein_HSR + Dodecanoate in the cytoplasm. Acyl-ACP-hydrolase (EC 3.1.2.14), no gene assigned.
- H2O_H2O + Tetradecanoyl-[acp] → Acyl-carrier protein_HSR + Tetradecanoate in the cytoplasm. Acyl-ACP-hydrolase (EC 3.1.2.14), no gene assigned.
- H2O_H2O + Heptadecanoyl-[acp]_C17H33OSR → Acyl-carrier protein_HSR + Heptadecanoate_C17H34O2 in the cytoplasm. Acyl-ACP-hydrolase (EC 3.1.2.14), no gene assigned.
- H2O_H2O + Hexadecadienoyl-[acp]_C16H27OSR → Acyl-carrier protein_HSR + Hexadecadienoate_C16H27O2 in the cytoplasm. Acyl-ACP-hydrolase (EC 3.1.2.14), no gene assigned.
- H2O_H2O + Hexadecenoyl-[acp]_C16H29OSR → Acyl-carrier protein_HSR + Hexadecenoate_C16H29O2 in the cytoplasm. Acyl-ACP-hydrolase (EC 3.1.2.14), no gene assigned.
- H2O_H2O + Hexadecanoyl-[acp] → Acyl-carrier protein_HSR + Hexadecanoate in the cytoplasm. Acyl-ACP-hydrolase (EC 3.1.2.14), no gene assigned.